Automatic matches of the figure's words to Homo sapiens gene names (unchecked): CD274, EGFR, GSK3B

Caption: Schematic representation of the proposed molecular regulatory mechanisms of osimertinib-mediated PD-L1 expression in EGFR-driven NSCLC cells. Inhibition of p-EGFR by osimertinib not only causes reduction of PD-L1 mRNA but also activates GSK3β, resulting in PD-L1 degradation by the proteasome pathway.
Paper: Osimertinib (AZD9291) decreases programmed death ligand-1 in EGFR-mutated non-small cell lung cancer cells. Xiao-Ming Jiang, et al. Acta Pharmacol Sin. 2017 Nov;38(11):1512-1520. PMC5672073, F6
Pathway figure: Schematic representation of the proposed molecular regulatory mechanisms of osimertinib-mediated PD-L1 expression in EGFR-driven NSCLC cells
